Pathway figure: Sensing mechanisms and outcomes of ribosomal stress-surveillance pathways
Paper: Ribosomal stress-surveillance: three pathways is a magic number. Anna Constance Vind, et al. Nucleic Acids Res. 2020 Nov 4;48(19):10648-10661. PMC7641731, F5
Possible Homo sapiens genes, matched automatically to the figure's text: EIF2AK4, ZNF598, CTAA1, LNPEP, SERPINB6, HACD1, CAP1, SORBS1, BRD4, CAP2, SMC3

Caption: Sensing mechanisms and outcomes of ribosomal stress-surveillance pathways. Local translational arrest leads to collision of ribosomes, which is a signal for recruitment and activation of the RQC pathway sensor ZNF598. The RSR sensor ZAKα and the ISR sensor GCN2 may also be activated by recognition of this structure, or alternatively by sensing signals directly on stalled ribosomes. Once activated, the RQC pathway will attempt to rescue and recycle stalled ribosomes. The ISR pathway activates stress responses by inhibiting cap-dependent translation and facilitating selective translation of stress response proteins. The RSR pathway activates MAP kinase-driven stress responses and inflammatory signaling and may also mediate apoptotic signaling.
